Pathway: pyridoxal 5'-phosphate salvage
Organism: Pseudomonas fluorescens (strain SBW25)

Class: Cofactor metabolism

Sub-pathway: pyridoxal 5'-phosphate from pyridoxal
Step 1 of 1: Pyridoxal kinase PdxY, gene pdxY (PFLU_6081), UniProt C3K4G7, EC 2.7.1.35
  pyridoxal + ATP = pyridoxal 5'-phosphate + ADP + H(+) [RHEA:10224]
  Cofactors: Mg(2+)
  Function: Pyridoxal kinase involved in the salvage pathway of pyridoxal 5'-phosphate (PLP). Catalyzes the phosphorylation of pyridoxal to PLP.
  Evidence for the pathway: by sequence model

Sub-pathway: pyridoxal 5'-phosphate from pyridoxamine 5'-phosphate
Step 1 of 1: Pyridoxine/pyridoxamine 5'-phosphate oxidase, gene pdxH (PFLU_1328), UniProt C3K863, EC 1.4.3.5
  pyridoxamine 5'-phosphate + O2 + H2O = pyridoxal 5'-phosphate + H2O2 + NH4(+) [RHEA:15817]
  pyridoxine 5'-phosphate + O2 = pyridoxal 5'-phosphate + H2O2 [RHEA:15149]
  Cofactors: FMN
  Function: Catalyzes the oxidation of either pyridoxine 5'-phosphate (PNP) or pyridoxamine 5'-phosphate (PMP) into pyridoxal 5'-phosphate (PLP).
  Evidence for the pathway: by sequence model

Sub-pathway: pyridoxal 5'-phosphate from pyridoxine 5'-phosphate
Step 1 of 1: Pyridoxine/pyridoxamine 5'-phosphate oxidase, gene pdxH (PFLU_1328), UniProt C3K863, EC 1.4.3.5
  pyridoxamine 5'-phosphate + O2 + H2O = pyridoxal 5'-phosphate + H2O2 + NH4(+) [RHEA:15817]
  pyridoxine 5'-phosphate + O2 = pyridoxal 5'-phosphate + H2O2 [RHEA:15149]
  Cofactors: FMN
  Function: Catalyzes the oxidation of either pyridoxine 5'-phosphate (PNP) or pyridoxamine 5'-phosphate (PMP) into pyridoxal 5'-phosphate (PLP).
  Evidence for the pathway: by sequence model
